N-acetylneuraminate biosynthesis in Rattus norvegicus (Rat)

Class: Amino-sugar metabolism

Member: Bifunctional UDP-N-acetylglucosamine 2-epimerase/N-acetylmannosamine kinase, gene Gne, UniProt O35826, EC 3.2.1.183, 2.7.1.60
  UDP-N-acetyl-alpha-D-glucosamine + H2O => aldehydo-N-acetyl-D-mannosamine + UDP + H(+) [RHEA:30683] PMID:10334995, PMID:10497249, PMID:9305887, PMID:9305888
  an N-acyl-D-mannosamine + ATP => an N-acyl-D-mannosamine 6-phosphate + ADP + H(+) [RHEA:23832] PMID:10497249, PMID:9305887, PMID:9305888
  Regulation: The UDP-N-acetylglucosamine 2-epimerase activity, in contrast to the N-acetylmannosamine kinase activity, exhibits allosteric regulation by cytidine monophosphate-N-acetylneuraminic acid (CMP-Neu5Ac), the end product of neuraminic acid biosynthesis (PubMed:9305887). Moreover, the activity is contingent upon the oligomeric state of the enzyme. The monomeric form is inactive, while the dimeric form selectively catalyzes the phosphorylation of N-acetylmannosamine. The hexameric form, on the other hand, demonstrates full proficiency in both enzyme activities (PubMed:9305887). Furthermore, the UDP-N-acetylglucosamine 2-epimerase activity is increased by PKC-mediated phosphorylation (By similarity).
  Location: Cytoplasm, cytosol
  Function: Bifunctional enzyme that possesses both UDP-N-acetylglucosamine 2-epimerase and N-acetylmannosamine kinase activities, and serves as the initiator of the biosynthetic pathway leading to the production of N-acetylneuraminic acid (NeuAc), a critical precursor in the synthesis of sialic acids. By catalyzing this pivotal and rate-limiting step in sialic acid biosynthesis, this enzyme assumes a pivotal role in governing the regulation of cell surface sialylation (PubMed:10497249, PubMed:9305887, PubMed:9305888). Sialic acids represent a category of negatively charged sugars that reside on the surface of cells as terminal components of glycoconjugates and mediate important functions in various cellular processes, including cell adhesion, signal transduction, and cellular recognition (PubMed:10334995).
  Evidence for the pathway: experimental (PMID:10497249, PMID:9305887, PMID:9305888)
Member: N-acylneuraminate-9-phosphatase, gene Nanp, UniProt Q5M969, EC 3.1.3.29
  N-acetylneuraminate 9-phosphate + H2O => N-acetylneuraminate + phosphate [RHEA:80839] PMID:16237198
  N-glycoloylneuraminate 9-phosphate + H2O => N-glycoloylneuraminate + phosphate [RHEA:83303]
  Cofactors: Mg(2+)
  Regulation: Inhibited by calcium (PubMed:16237198). Inhibited by vanadate, sodium orthovanadate and phosphonate (By similarity) (PubMed:16237198).
